Reaction: Coenzyme F420 + 5,10-Methylenetetrahydromethanopterin <-> Reduced coenzyme F420 + 5,10-Methenyltetrahydromethanopterin (SABIO-RK)